SVEP1 (Homo sapiens): relations recorded in Comparative Toxicogenomics Database
Pathway Commons computed the links between genes from records about chemicals. Many just mean that two genes share a chemical or a treatment in the cited papers.

SVEP1 has its expression controlled by INS [PMID 28628672]; NOG [PMID 27188386]; TGFB1 [PMID 30165855].
SVEP1 is affected by 17beta-estradiol [PMID 22574217, 30165855]; 3-isobutyl-1-methyl-7H-xanthine [PMID 28628672]; 4,4'-sulfonyldiphenol [PMID 28628672]; 5-aza-2'-deoxycytidine [PMID 21095227]; CGP 52608 [PMID 28238834]; Dasatinib [PMID 20579391]; acrolein [PMID 32699268]; aflatoxin B1 [PMID 32234424]; aldehyde [PMID 25014914]; all-trans-retinoic acid [PMID 21934132]; alpha-pinene [PMID 32699268]; arsenite(3-) [PMID 23974009]; benzo[a]pyrene [PMID 27901495, 32234424]; beta-naphthoflavone [PMID 32858204]; bis(2-ethylhexyl) phthalate [PMID 28085963, 31163220]; bisphenol F [PMID 28628672]; butan-1-ol [PMID 29432896]; butanal [PMID 26079696]; calcitriol [PMID 16002434]; cisplatin [PMID 27392435]; cobalt dichloride [PMID 19376846]; cytarabine [PMID 21198554]; dexamethasone [PMID 25047013, 28628672]; dorsomorphin [PMID 27188386]; doxorubicin [PMID 29803840].
SVEP1 is affected by indometacin [PMID 28628672]; leflunomide [PMID 28988120]; ozone [PMID 32699268]; pentanal [PMID 26079696]; phenylmercury acetate [PMID 26272509, 27188386]; potassium chromate [PMID 22714537]; propanal [PMID 26079696]; silicon dioxide [PMID 25895662]; sunitinib [PMID 31533062]; testosterone [PMID 33359661]; valproic acid [PMID 26272509, 27188386, 29154799]; volatile organic compound [PMID 32699268].
SVEP1 is in a complex with RORA.